Therapeutic interventions targeting the intratumoral microbiome in CRC
The intratumoral microbiome in colorectal cancer: origins, microenvironmental interactions, and new horizons in precision medicine. Xuemei Li, et al. Front Immunol. 2026 Feb 27;17(NA). PMC12982374, F3

Therapeutic interventions targeting the intratumoral microbiome in CRC. (A) Therapeutic challenge in the intratumoral microbiome. Intratumoral microbes can colonize deep tumor tissues and are protected by biofilms, limiting antibiotic penetration and increasing the risk of systemic dysbiosis. The overarching goal is precise intratumoral pathogen control with minimal disruption of the host microbiome. (B) Biomimetic nanocarrier for intracellular pathogen clearance. Neutrophil membrane–coated poly (lactic-co-glycolic acid) nanoparticles co-loaded with metronidazole and oxaliplatin (NM@PLGA-MTI-OXA) exploit inflammation tropism to accumulate in tumors and be taken up by tumor cells, enabling selective killing of intracellular F. nucleatum. This strategy is depicted as reversing epithelial–mesenchymal transition (EMT) and reducing immunosuppression, thereby suppressing liver metastasis. (C) Nanozymes for pathogen clearance and immunogenic killing. (C1) A bovine serum albumin–supported copper single-atom nanozyme (BSA-Cu SAN) passively targets tumor sites and catalyzes reactive oxygen species (ROS) generation to specifically eliminate F. nucleatum, disrupt pathogen–tumor symbiosis, attenuate bacteria-mediated autophagy, and restore tumor sensitivity to ROS. (C2) A lincomycin-loaded iron-based nanozyme targets intratumoral Peptostreptococcus anaerobius; its peroxidase-like activity induces ferroptosis and triggers immunogenic cell death (ICD), promoting anti-tumor immunity. (D) Smart colon-targeted and microbiota-responsive delivery. An inulin-based oral hydrogel system (Oxa@HMI) is degraded by inulinase produced by colonic microbiota, releasing oxaliplatin-loaded hollow manganese oxide nanocarriers. This process supports in situ short-chain fatty acid (SCFA) production and microbiome modulation, while oxaliplatin and Mn²+ promote ICD and activate the cyclic GMP–AMP synthase–stimulator of interferon genes (cGAS–STING) pathway, achieving chemo–immuno–microecology synergy. A parallel strategy uses lectin-functionalized biopolymer microspheres loaded with capecitabine plus a prebiotic (Gum Odina) to enable colon-specific drug release, prolong half-life, and enhance anti-tumor immunity. (E) Bacterial membrane nano-vaccine to selectively clear intratumoral pathogens. A biomimetic nano-vaccine integrating F. nucleatum membranes with CpG oligodeoxynucleotides is taken up by dendritic cells (DCs), induces antigen-specific T-cell responses, and selectively clears intratumoral F. nucleatum while sparing normal gut microbiota, thereby improving chemotherapy efficacy and reducing metastasis. (F) Microbial agents: probiotics, postbiotics, and phage therapy. (F1) The probiotic Clostridium butyricum enhances anti-programmed cell death protein 1 (anti-PD-1) therapy via its surface protein secD binding to glucose-regulated protein 78 (GRP78), inhibiting phosphoinositide 3-kinase–protein kinase B–nuclear factor kappa-B (PI3K–AKT–NF-κB) signaling and decreasing interleukin-6 (IL-6), thereby increasing CD8+ T cell activity and weakening tumor-associated macrophage (TAM) function. (F2) A Clostridiales consortium (CC4) promotes intratumoral CD8+ T cell infiltration and activation and shows additive/synergistic effects with anti-PD-1. (F3) Lactobacillus plantarum–derived exopolysaccharides (EPS; postbiotic) enrich SCFA-producing genera and modulate amino-acid metabolism to enhance chemotherapy efficacy; engineered bacteriophages can directly lyse tumor-associated pathogens (including F. nucleatum) and serve as programmable vectors for drug/immunomodulator delivery, aided by artificial intelligence (AI)–assisted screening and clustered regularly interspaced short palindromic repeats (CRISPR)–enabled engineering

Candidate Homo sapiens genes, from OCR of the figure and alias matching: C2, F2, F3, CD4, TAM
